Regulator: RAB23
Type: protein
Organism: Homo sapiens
Identifier: Q9ULC3
Protein name: Ras-related protein Rab-23

Targets:
1. RAB23 down-regulates GLI3 (indirect). PMID 16364285
2. RAB23 down-regulates GLIS2 (indirect). PMID 16364285